NBAS: pathway-derived functional interactions
Reactome functional interaction network. Organism: Homo sapiens.

NBAS is functionally linked, without direction, to [same complex, shared input] ARCN1, BNIP1, COPA, COPB1, COPB2, COPE, COPG1, COPG2, COPZ1, COPZ2, KDELR1, KDELR2, KDELR3, RAB1B, SEC22B, STX18, SURF4, TMED10, TMED2, TMED3, TMED7, TMED9, USE1.
NBAS is functionally linked, without direction, to [same complex] RINT1, ZW10.
NBAS is functionally linked, without direction, to [shared input] CENPE, KIF11, KIF15, KIF18A, KIF22, KIF23, KIF26A, KIF2A, KIF2B, KIF2C, KIF3A, KIF3B, KIF3C, KIF4A, KIF4B, KIF5A, KIFAP3, KLC1, KLC2, RACGAP1.